Arrdc4 (MGI:MGI:1913662)
GO-CAM causal activity model. Organism: Mus musculus.

Annotated activities:
- Arrdc4 acts causally upstream of or within positive regulation of ubiquitin-protein transferase activity [sequence orthology: GO_REF:0000008]
Other statements:
- Arrdc4 (located in endosome) [sequence orthology: GO_REF:0000008]
- Arrdc4 (located in plasma membrane) [sequence orthology: GO_REF:0000008]